Organism: Burkholderia vietnamiensis (strain G4 / LMG 22486) (Burkholderia cepacia (strain R1808))

Member: Phosphate acyltransferase, gene plsX (Bcep1808_1039), UniProt A4JCP7, EC 2.3.1.274
  a fatty acyl-[ACP] + phosphate = an acyl phosphate + holo-[ACP] [RHEA:42292]
  Location: Cytoplasm
  Function: Catalyzes the reversible formation of acyl-phosphate (acyl-PO(4)) from acyl-[acyl-carrier-protein] (acyl-ACP). This enzyme utilizes acyl-ACP as fatty acyl donor, but not acyl-CoA.
  Evidence for the pathway: by sequence model
Member: Glycerol-3-phosphate acyltransferase, gene plsY (Bcep1808_2649), UniProt A4JH88, EC 2.3.1.275
  an acyl phosphate + sn-glycerol 3-phosphate = a 1-acyl-sn-glycero-3-phosphate + phosphate [RHEA:34075]
  Location: Cell inner membrane; Multi-pass membrane protein
  Evidence for the pathway: by sequence model

Pathway: phospholipid metabolism (lipid metabolism) in Burkholderia vietnamiensis (strain G4 / LMG 22486) (Burkholderia cepacia (strain R1808)).
